RHEA:86539: 2 3-hydroxy-L-kynurenine + 3 O2 = (2S)-2-amino-4-{2-amino-9-[(3S)-3-amino-3-carboxypropanoyl]-3-oxo-3H-phenoxazin-1-yl}-4-oxobutanoate + 3 H2O2

Left side:
- 2 x 3-hydroxy-L-kynurenine [3-hydroxy-L-kynurenine zwitterion]: CHEBI:58125; formula C10H12N2O4, charge 0; SMILES Nc1c(O)cccc1C(=O)C[C@H]([NH3+])C(=O)[O-]
- 3 x O2 [dioxygen]: CHEBI:15379; formula O2, charge 0; SMILES O=O
Right side:
- (2S)-2-amino-4-{2-amino-9-[(3S)-3-amino-3-carboxypropanoyl]-3-oxo-3H-phenoxazin-1-yl}-4-oxobutanoate [(2S)-2-amino-4-{2-amino-9-[(3S)-3-amino-3-carboxypropanoyl]-3-oxo-3H-phenoxazin-1-yl}-4-oxobutanoic acid dizwitterion]: CHEBI:746929; formula C20H18N4O8, charge 0
- 3 x H2O2 [hydrogen peroxide]: CHEBI:16240; formula H2O2, charge 0; SMILES OO
Status: approved, chemically balanced.

Literature: PMID:19268377, PMID:6802132, PMID:29989284, PMID:4318521, PMID:10333572
